A compound

## Properties
Formula: C17H16O2
Exact mass: 252.1150
Mol weight: 252.31

## Classification
Phytochemical compounds > Phenylpropanoids > Lignans > Norlignans

This compound is cis-Hinokiresinol.
KEGG compound C10628

## Cross-references
CAS: 17676-24-3
PubChem: 12811
KNApSAcK: C00000722 C00042001
NIKKAJI: J16.129B
